Deregulated genes upon miR-10b overexpression in FaDu cell line
MicroRNA expression profile in head and neck cancer: HOX-cluster embedded microRNA-196a and microRNA-10b dysregulation implicated in cell proliferation. Patricia Severino, et al. BMC Cancer. 2013;13:533-533. PMC3826519, F8

Pathway analysis of deregulated genes upon miR-10b overexpression in FaDu cell line. Shown is the most significant interaction network based on deregulated genes in miR-10b overexpressing FaDu cell line, calculated by IPA. The network includes genes involved in the regulation of cell cycle progression and arrest. In grey, deregulated genes from gene expression profiling.

Possible Homo sapiens genes, matched automatically to the figure's text: RAX, NHLH1, ETV7, PAX4, LMO2, YME1L1, ETS1, TCF3, RPL38, TCF23, MYC, MSRB1, NCAPH, MATN4, TP53, RASSF3, GJB3, WSB2, FKBP6, TINAGL1, PCYT1B, GML, HSF1, GFRA4, PSPN, LRRN4
